# chlorosome envelope protein F
KEGG ortholog K08950
Symbol: csmF
